MNXR195697: acetyl-CoA:citramalate CoA-transferase

Reaction: acetyl-CoA (MNXM1104266) + (3S)-citramalate (MNXM1364398) = (3S)-citramalyl-CoA (MNXM163785) + acetate (MNXM26)
Mass and charge balanced.
Compounds:
- acetyl-CoA (MNXM1104266; chebi:57288), C23H34N7O17P3S, charge -4, SMILES CC(=O)SCCNC(=O)CCNC(=O)[C@H](O)C(C)(C)COP(=O)([O-])OP(=O)([O-])OC[C@H]1O[C@@H](N2C=NC3=C2N=CN=C3N)[C@H](O)[C@@H]1OP(=O)([O-])[O-]
- (3S)-citramalate (MNXM1364398; chebi:30936), C5H6O5, charge -2, SMILES C[C@](O)(CC(=O)[O-])C(=O)[O-]
- (3S)-citramalyl-CoA (MNXM163785; chebi:58668), C26H37N7O20P3S, charge -5, SMILES CC(C)(COP(=O)([O-])OP(=O)([O-])OC[C@H]1O[C@@H](N2C=NC3=C2N=CN=C3N)[C@H](O)[C@@H]1OP(=O)([O-])[O-])[C@@H](O)C(=O)NCCC(=O)NCCSC(=O)C[C@](C)(O)C(=O)[O-]
- acetate (MNXM26; chebi:30089), C2H3O2, charge -1, SMILES CC(=O)[O-]
EC numbers: 2.8.3.11 (citramalate CoA-transferase)

The same reaction in each source database:
- KEGG R03153 (acetyl-CoA:citramalate CoA-transferase): Acetyl-CoA + (S)-2-Methylmalate <=> Acetate + (3S)-Citramalyl-CoA
- MetaCyc CITRAMALATE-COA-TRANSFERASE-RXN: acetyl-CoA + (S)-citramalate = acetate + (3S)-citramalyl-CoA
- ModelSEED rxn02257 (Acetyl-CoA:citramalate CoA-transferase; R03153; acetyl-CoA:citramalate CoA-transferase; citramalate CoA-transferase): Acetyl-CoA + S-Citramalate = Acetate + L-Citramalyl-CoA
